3-Hydroxyestra-1,3,5(10),6-tetraen-17-one
KEGG compound C14650
Also called: 6-Dehydroestrone

Properties
  Formula: C18H20O2
  Exact mass: 268.1463
  Mol weight: 268.35

Cross-references
  CAS: 2208-12-0
  PubChem: 17395650
  ChEBI: 34339
  J-GLOBAL: J142.419J
